Organism: Saccharomyces cerevisiae (strain JAY291) (Baker's yeast)

Sub-pathway: L-ornithine and N-acetyl-L-glutamate from L-glutamate and N(2)-acetyl-L-ornithine (cyclic)
Step 1 of 1: Arginine biosynthesis bifunctional protein ArgJ, mitochondrial, gene ARG7, UniProt C7GL62, EC 2.3.1.35, 2.3.1.1
  N(2)-acetyl-L-ornithine + L-glutamate = N-acetyl-L-glutamate + L-ornithine [RHEA:15349]
  L-glutamate + acetyl-CoA = N-acetyl-L-glutamate + CoA + H(+) [RHEA:24292]
  Location: Mitochondrion matrix
  Evidence for the pathway: by sequence model

Sub-pathway: N(2)-acetyl-L-ornithine from L-glutamate
Step 1 of 4: Arginine biosynthesis bifunctional protein ArgJ, mitochondrial, gene ARG7, UniProt C7GL62, EC 2.3.1.35, 2.3.1.1
  N(2)-acetyl-L-ornithine + L-glutamate = N-acetyl-L-glutamate + L-ornithine [RHEA:15349]
  L-glutamate + acetyl-CoA = N-acetyl-L-glutamate + CoA + H(+) [RHEA:24292]
  Location: Mitochondrion matrix
  Evidence for the pathway: by sequence model

Pathway: L-arginine biosynthesis (amino-acid biosynthesis) in Saccharomyces cerevisiae (strain JAY291) (Baker's yeast).
